UMP biosynthesis via salvage pathway in Salmonella paratyphi B (strain ATCC BAA-1250 / SPB7)

Class: Pyrimidine metabolism

Sub-pathway: UMP from uracil
Step 1 of 1: Uracil phosphoribosyltransferase, gene upp (SPAB_00447), UniProt A9N2Y1, EC 2.4.2.9
  UMP + diphosphate = 5-phospho-alpha-D-ribose 1-diphosphate + uracil [RHEA:13017]
  Cofactors: Mg(2+)
  Regulation: Allosterically activated by GTP.
  Evidence for the pathway: by sequence model

Sub-pathway: UMP from uridine
Step 1 of 1: Uridine kinase, gene udk (SPAB_00905), UniProt A9N7M0, EC 2.7.1.48
  uridine + ATP = UMP + ADP + H(+) [RHEA:16825]
  cytidine + ATP = CMP + ADP + H(+) [RHEA:24674]
  Location: Cytoplasm
  Evidence for the pathway: by sequence model
